Possible therapeutic implications of resveratrol/metformin/exercise in cognition through osteocalcin signalling
Roles for osteocalcin in brain signalling: implications in cognition- and motor-related disorders. Chang Shan, et al. Mol Brain. 2019;12:23. PMC6434857, Fig. 2

The possible therapeutic implications of resveratrol/metformin/exercise in cognition through osteocalcin signalling. Resveratrol, metformin and exercise have all been reported to have benefical effects on cognition improvements, which might have a link with their regulation on osteocalcin (OCN) from our point of view. Briefly, resveratrol on one hand can induce the expression of OCN, which has been found to improve age-related cognitive decline via the GRP158/Gad/IP3 pathway, in human bone marrow mesenchymal stem cells, murine MC3T3 and ST2 cell lines by decreasing nuclear translocation of the NF-κB; on the other hand, several common pathways of SIRT1 activated by resveratrol on the regulation of OCN and cognition, such as improved insulin sensititvity, improved glucose metabolism, reduced oxidative stress and inflammation through the suppression of NF-κB, give rise to the possible link between resveratrol/SIRT1 and OCN. Metformin could attenuate bone loss and increase bone regeneration capability through increased expression of OCN, via a mechanism related to AMPK, and regulate behaviours through upregulation of BDNF, which is related to the beneficial actions of OCN in age-related memory loss. These findings suggest a putative link between metformin therapy and brain functions wherein OCN may act as a facilitator of the improved cognitive functions by metformin through improvement of neurotrophic signaling and energy metabolism, and through modulation of inflammatory reactions. An exercise-induced activation of the IL-6/OCN/gp130 axis that in turn improves energy homeostasis and thereby improves cognition could be another plausible explanation of why interventional strategies such as exercise can improve cognitive ability.

Text mining of the figure suggests these Homo sapiens genes: SIRT1, GPR158, BDNF
